Caption: Graphical Abstract: Schematic summary of 4-AAQB inhibiting the Ras signaling pathway and enhancing the anti-EGFR response in KRAS-mutant CRC cells.
Paper: 4-Acetyl-Antroquinonol B Improves the Sensitization of Cetuximab on Both Kras Mutant and Wild Type Colorectal Cancer by Modulating the Expression of Ras/Raf/miR-193a-3p Signaling Axis. Yi Cheng Chu, et al. Int J Mol Sci. 2021 Jul;22(14):7508. PMC8307961, F7
Pathway figure: 4-Acetyl-Antroquinonol B Improves the Sensitization of Cetuximab on Both Kras Mutant and Wild Type Colorectal Cancer by Modulating the Expression of Ras/Raf/miR-193a-3p Signaling Axis
